Pathway figure: Hypothetic model for the role of the Aldolase proteins in Wnt signaling stimulation
Paper: Aldolase positively regulates of the canonical Wnt signaling pathway. Michal Caspi, et al. Mol Cancer. 2014;13:164-164. PMC4094682, F6

Caption: A hypothetic model for the role of the Aldolase proteins in Wnt signaling stimulation. (A) In the absence of Wnt stimulation, β-catenin is degraded by a dedicated cytoplasmic “β-catenin degradation protein complex” (B) in cells that express high levels of the Aldolase proteins, Aldolase binds GSK-3β, the “β-catenin degradation protein complex” is disassembled, disheveled and Axin re-localize to the membrane and the Wnt cascade is activated.
